Organism: Pseudomonas aeruginosa PAO1
Location: Cytoplasmic
General function: regulation of secondary metabolite biosynthetic process, cellular response to zinc ion, regulation of zinc ion transport, negative regulation of transcription, DNA-templated, cellular zinc ion homeostasis, regulation of transcription, DNA-templated
Specific function: sequence-specific DNA binding transcription factor activity, DNA binding

Gene Ontology:
Function: sequence-specific DNA binding transcription factor activity; DNA binding
Process: regulation of secondary metabolite biosynthetic process; cellular response to zinc ion; regulation of zinc ion transport; negative regulation of transcription, DNA-templated; cellular zinc ion homeostasis; regulation of transcription, DNA-templated

Protein: zinc uptake regulator, Zur transcriptional regulator np20 (zur, PA5499); also called np20